Subunit: MAP3K7
Organism: Homo sapiens

Complexes listed under this subunit:
- MAP3K7, TAB2 [KEGG-MEDICUS]
- MAP3K7, TAB1 [KEGG-MEDICUS]
- MAP3K7, TAB3 [KEGG-MEDICUS]
- TAK1 complex: MAP3K7, TAB1, TAB2 [CORUM, Compleat, ComplexPortal; PMID 11460167, 22158122, 14755292, 16289117, 33469458, 17158449; PDB:5JGB, PDB:4O91, PDB:5GJF, PDB:5V5N, PDB:4L53, PDB:5JGD, PDB:8GW3, PDB:5J8I]
- TAK1-TAB complex, TAB3 variant: MAP3K7, TAB1, TAB3 [ComplexPortal; PMID 11460167, 22158122, 14755292, 16289117, 33469458, 17158449; PDB:5JGB, PDB:4O91, PDB:5GJF, PDB:5V5N, PDB:4L53, PDB:5JGD, PDB:8GW3, PDB:5J8I]